Pathway: lipoprotein biosynthesis (diacylglyceryl transfer)
Organism: Mycobacterium leprae (strain Br4923)

Class: Protein modification

Member: Phosphatidylglycerol--prolipoprotein diacylglyceryl transferase, gene lgt (MLBr01274), UniProt B8ZRC2, EC 2.5.1.145
  L-cysteinyl-[prolipoprotein] + a 1,2-diacyl-sn-glycero-3-phospho-(1'-sn-glycerol) = an S-1,2-diacyl-sn-glyceryl-L-cysteinyl-[prolipoprotein] + sn-glycerol 1-phosphate + H(+) [RHEA:56712]
  Location: Cell membrane; Multi-pass membrane protein
  Function: Catalyzes the transfer of the diacylglyceryl group from phosphatidylglycerol to the sulfhydryl group of the N-terminal cysteine of a prolipoprotein, the first step in the formation of mature lipoproteins.
  Evidence for the pathway: by sequence model
